MNXR177491: trans-delta2-decenoyl-[acp]reductase (NADPH, B-specific)

Reaction: NADP(+) (MNXM5) + Decanoyl-ACP (MNXM728618) = O-(S-2E-decenoylpantetheine-4'-phosphoryl)-L-serine residue (MNXM6456) + NADPH (MNXM738702)
Not balanced or not checked.
Compounds:
- NADP(+) (MNXM5; chebi:58349), C21H25N7O17P3, charge -3, SMILES NC(=O)C1=CC=C[N+]([C@@H]2O[C@H](COP(=O)([O-])OP(=O)([O-])OC[C@H]3O[C@@H](N4C=NC5=C4N=CN=C5N)[C@H](OP(=O)([O-])[O-])[C@@H]3O)[C@@H](O)[C@H]2O)=C1
- Decanoyl-ACP (MNXM728618; seedM:cpd11474)
- O-(S-2E-decenoylpantetheine-4'-phosphoryl)-L-serine residue (MNXM6456; chebi:78467), C24H41N3O9PS*2, charge -1, SMILES [*]N[C@@H](COP(=O)([O-])OCC(C)(C)[C@@H](O)C(=O)NCCC(=O)NCCSC(=O)/C=C/CCCCCCC)C([*])=O
- NADPH (MNXM738702; chebi:57783), C21H26N7O17P3, charge -4, SMILES NC(=O)C1=CN([C@@H]2O[C@H](COP(=O)([O-])OP(=O)([O-])OC[C@H]3O[C@@H](N4C=NC5=C4N=CN=C5N)[C@H](OP(=O)([O-])[O-])[C@@H]3O)[C@@H](O)[C@H]2O)C=CC1
EC numbers: 1.3.1.39 (enoyl-[acyl-carrier-protein] reductase (NADPH, Re-specific))

The same reaction in each source database:
- ModelSEED rxn25643 (trans-delta2-decenoyl-[acp]reductase (NADPH, B-specific); RXN-9530.c): NADP + Decanoyl-ACP = NADPH + H+ + Trans-D2-decenoyl-ACPs
